Compound: 3-O-Methylquercetin
KEGG compound C04443
Also called: 3',4',5,7-Tetrahydroxy-3-methoxyflavone; 3-Methoxy-5,7,3',4'-tetrahydroxyflavone

Properties
- Formula: C16H12O7
- Exact mass: 316.0583
- Mol weight: 316.26

Reactions
- S-Adenosyl-L-methionine + Quercetin <=> S-Adenosyl-L-homocysteine + 3-O-Methylquercetin (R02157, EC 2.1.1.76)
- S-Adenosyl-L-methionine + 3-O-Methylquercetin <=> S-Adenosyl-L-homocysteine + 3,7-Di-O-methylquercetin (R05323, EC 2.1.1.82)

Pathways
- Flavone and flavonol biosynthesis (map00944)
- Biosynthesis of secondary metabolites (map01110)

Classification
- Lipids > PK  Polyketides > PK12 Flavonoids > PK1211 Flavones and Flavonols
- Phytochemical compounds > Flavonoids > Flavonoids > Flavonols

Cross-references
- PubChem: 7072
- ChEBI: 16860
- LIPIDMAPS: LMPK12112729
- KNApSAcK: C00004632
- J-GLOBAL: J876A
